MNXR101901: N-acetylgalactosaminidase, beta-

Reaction: UDP-N-acetyl-alpha-D-galactosamine (MNXM1100890) + Globoside (homo sapiens) (MNXM1104520) = UDP (MNXM1102128) + penicillin G (MNXM1812)
Not balanced or not checked.
Compounds:
- UDP-N-acetyl-alpha-D-galactosamine (MNXM1100890; chebi:67138), C17H25N3O17P2, charge -2, SMILES CC(=O)N[C@H]1[C@@H](OP(=O)([O-])OP(=O)([O-])OC[C@H]2O[C@@H](N3C=CC(=O)NC3=O)[C@H](O)[C@@H]2O)O[C@H](CO)[C@H](O)[C@@H]1O
- Globoside (homo sapiens) (MNXM1104520; biggM:gbside_hs), C45H79N2O23*, charge 0, SMILES [*]C(=O)N[C@@H](CO[C@@H]1O[C@H](CO)[C@@H](O[C@@H]2O[C@H](CO)[C@H](O[C@H]3O[C@H](CO)[C@H](O)[C@H](O[C@@H]4O[C@H](CO)[C@H](O)[C@H](O)[C@H]4NC(C)=O)[C@H]3O)[C@H](O)[C@H]2O)[C@H](O)[C@H]1O)[C@H](O)/C=C/CCCCCCCCCCCCC
- UDP (MNXM1102128; chebi:58223), C9H11N2O12P2, charge -3, SMILES O=C1C=CN([C@@H]2O[C@H](COP(=O)([O-])OP(=O)([O-])[O-])[C@@H](O)[C@H]2O)C(=O)N1
- penicillin G (MNXM1812; chebi:51354), C16H17N2O4S, charge -1, SMILES CC1(C)S[C@@H]2[C@H](NC(=O)CC3=CC=CC=C3)C(=O)N2[C@H]1C(=O)[O-]

The same reaction in each source database:
- BiGG NAGAlby (N-acetylgalactosaminidase, beta-): Globoside (homo sapiens) + UDP-N-acetyl-D-galactosamine = Beta GalNAc globoside (homo sapiens) + H+ + UDP C9H11N2O12P2
